Reaction catalysed:
- beta-D-GlcNAc-(1->4)-Mur2Ac(oyl-L-Ala-D-isoglutaminyl-L-Lys-D-Ala-D-Ala)-di-trans,octa-cis-undecaprenyl diphosphate + glycyl-tRNA(Gly) = beta-D-GlcNAc-(1->4)-Mur2Ac(oyl-L-Ala-D-isoglutaminyl-L-Lys-(N(6)-Gly)-D-Ala-D-Ala)-di-trans,octa-cis-undecaprenyl diphosphate + tRNA(Gly) + H(+)
Rhea reactions: beta-D-GlcNAc-(1->4)-Mur2Ac(oyl-L-Ala-D-isoglutaminyl-L-Lys-D-Ala-D-Ala)-di-trans,octa-cis-undecaprenyl diphosphate + glycyl-tRNA(Gly) = beta-D-GlcNAc-(1->4)-Mur2Ac(oyl-L-Ala-D-isoglutaminyl-L-Lys-(N(6)-Gly)-D-Ala-D-Ala)-di-trans,octa-cis-undecaprenyl diphosphate + tRNA(Gly) + H(+) (RHEA:30435)

Swiss-Prot proteins (14 in 14 organisms):
- Staphylococcus aureus: femX (P0C1Q0)
- Staphylococcus aureus (strain COL): femX (Q5HDU6)
- Staphylococcus aureus (strain MRSA252): femX (Q6GEH2)
- Staphylococcus aureus (strain MSSA476): femX (Q6G760)
- Staphylococcus aureus (strain MW2): femX (Q8NVA9)
- Staphylococcus aureus (strain Mu50 / ATCC 700699): femX (Q7A2M4)
- Staphylococcus aureus (strain N315): femX (Q7A447)
- Staphylococcus aureus (strain NCTC 8325 / PS 47): femX (Q2FVZ4)
- Staphylococcus aureus (strain USA300): femX (Q2FEM9)
- Staphylococcus aureus (strain bovine RF122 / ET3-1): femX (Q2YYN5)
- Staphylococcus epidermidis (strain ATCC 12228 / FDA PCI 1200): femX (Q8CNE9)
- Staphylococcus epidermidis (strain ATCC 35984 / DSM 28319 / BCRC 17069 / CCUG 31568 / BM 3577 / RP62A): femX (Q5HLY6)
- Staphylococcus haemolyticus (strain JCSC1435): femX (Q4L8C6)
- Staphylococcus saprophyticus subsp. saprophyticus (strain ATCC 15305 / DSM 20229 / NCIMB 8711 / NCTC 7292 / S-41): femX (Q49ZI0)

This is EC 2.3.2.16, lipid II:glycine glycyltransferase.
Class: Transferases (EC 2.-.-.-) > Acyltransferases (EC 2.3.-.-) > Aminoacyltransferases (EC 2.3.2.-)
Comments:
- This enzyme from Staphylococcus aureus catalyzes the transfer of glycine from a charged tRNA to MurNAc-L-Ala-D-isoglutaminyl-L-Lys-D-Ala-D-Ala-diphosphoundecaprenyl-GlcNAc (lipid II), attaching it to the N(6) of the L-lysine at position 3 of the pentapeptide.
- This is the first step in the synthesis of the pentaglycine interpeptide bridge that is used in S.aureus for the cross-linking of different glycan strands to each other.
- Four additional glycine residues are subsequently attached by EC 2.3.2.17 (FemA) and EC 2.3.2.18 (FemB).
